Complex: MMS19 complex
Species: Homo sapiens
Database: CORUM
Functions: cytoplasm; DNA replication; DNA repair
Cell line: HEK 293T cells
Purification: anti tag coimmunoprecipitation; molecular sieving
Reference: PMID 22678361

Subunits (4):
- CIAO1 (cytosolic iron-sulfur assembly component 1): Probable cytosolic iron-sulfur protein assembly protein CIAO1
- CIAO2B (cytosolic iron-sulfur assembly component 2B): Cytosolic iron-sulfur assembly component 2B
- CIAO3 (cytosolic iron-sulfur assembly component 3): Cytosolic iron-sulfur assembly component 3
- MMS19 (MMS19 cytosolic iron-sulfur assembly component): MMS19 nucleotide excision repair protein homolog
